Organism: Homo sapiens
Source: HGNC, mainclass

Members (6):
ANKRD28, ANKRD44, ANKRD52, PPP6R1, PPP6R2, PPP6R3

Category: Protein phosphatase 6 regulatory subunits